MNXR199362: reaction in the MetaNetX namespace

Reaction: formaldehyde (MNXM1364673) + NAD(P) (MNXM137) + theophylline (MNXM2291) + H2O (WATER) = NAD(P)H (MNXM162231) + caffeine (MNXM680) + O2 (MNXM735438)
Not balanced or not checked.
EC numbers: 1.14.13

The same reaction in each source database:
- MetaCyc RXN-22517: caffeine + NAD(P)H + dioxygen + H+ => theophylline + NAD(P)+ + formaldehyde + H2O
